# Module M25.9: arginine metabolic process

Organism: Bacillus subtilis subsp. subtilis str. 168
Source: Abasy Atlas
Method: natural decomposition of the regulatory network into locally independent modules

Genes:
- rocR: arginine utilization regulatory protein RocR

Enriched processes: arginine metabolic process (GO:0006525, q = 2.1e-02)
